Kinetic measurements of one enzymatic reaction
Arabidopsis thaliana: Nucleotidyltransferases (EC 2.7.7), At5g18200 (Q9FK51). Source: Structure and mechanism of an ADP-glucose phosphorylase from Arabidopsis thaliana (PMID 16519510).
  forward direction

Reaction: D-Mannose 1-phosphate + ADP alpha-D-glucoside <-> ADP + alpha-D-Glucose 1-phosphate + D-Mannose (SABIO-RK)
MetaNetX Reaction: MNXR172037